# (Gal)3 (GlcNAc)5 (Man)3 (Neu5Ac)2 (Asn)1
KEGG glycan G10721

Properties
Mass: 2571.3 (Asn)
Composition: (Gal)3 (GlcNAc)5 (Man)3 (Neu5Ac)2 (Asn)1

Cross-references
CCSD
GlyTouCan: G75120WS
JCGGDB: JCGG-STR026675
